EC 2.1.1.115: (RS)-1-benzyl-1,2,3,4-tetrahydroisoquinoline N-methyltransferase

Other names: (RS)-tetrahydrobenzylisoquinoline N-methyltransferase; norreticuline N-methyltransferase
Class: Transferases (EC 2.-.-.-) > Transferring one-carbon groups (EC 2.1.-.-) > Methyltransferases (EC 2.1.1.-)
Reaction catalysed:
- (RS)-1-benzyl-1,2,3,4-tetrahydroisoquinoline + S-adenosyl-L-methionine = N-methyl-(RS)-1-benzyl-1,2,3,4-tetrahydroisoquinoline + S-adenosyl-L-homocysteine + H(+)
Rhea reactions: (RS)-1-benzyl-1,2,3,4-tetrahydroisoquinoline + S-adenosyl-L-methionine = N-methyl-(RS)-1-benzyl-1,2,3,4-tetrahydroisoquinoline + S-adenosyl-L-homocysteine + H(+) (RHEA:13005)
Comments:
- Broad substrate specificity for (RS)-1-benzyl-1,2,3,4-tetrahydroisoquinolines; including coclaurine, norcoclaurine, isococlaurine, norarmepavine, norreticuline and tetrahydropapaverine.
- Both R- and S-enantiomers are methylated.
- Participates in the pathway leading to benzylisoquinoline alkaloid synthesis in plants.
- The physiological substrate is likely to be coclaurine.
- Was earlier termed norreticuline N-methyltransferase.
- However, norreticuline has not been found to occur in nature and that name does not reflect the broad specificity of the enzyme for (RS)-1-benzyl-1,2,3,4-tetrahydroisoquinolines.
